References for The Rectifying Artificial Biomimetic NanoChannel (RAB-NC) Family (TC 1.D.307)
============================================================

Qian, R., M. Wu, Z. Yang, Y. Wu, W. Guo, Z. Zhou, X. Wang, D. Li, and Y. Lu. (2024). Rectifying artificial nanochannels with multiple interconvertible permeability states. Nat Commun 15: 2051.